Automatic matches of the figure's words to Homo sapiens gene names (unchecked): PRKCH, HTR2A, PRKCQ, MAP2K1, MAP2K2, HTR2B, NTRK2, PIK3R6, PRKCZ, MAPK3, PIK3CA, PRKD3, PRKCB, PRKCI, PRKCD, PIK3CD, PRKCE, PRKCG, PRKCA, MAPK1, PIK3R4, PIK3CG, BDNF, PIK3R5, PRB1, PIK3R3, PIK3CB

Caption: Summary of studies and new suggested working model of the Q pathway to pMF. A: former working model of the Q pathway to pMF in which Gq-coupled receptors elicit complex downstream signaling. The initiating receptor was initially postulated to signal via PKCθ, leading to new BDNF synthesis with subsequent TrkB receptor activation. Downstream signaling was thought to be dependent on TrkB induced MEK/ERK signaling, ultimately leading to pMF (; ; ; ). B: we activated the Q pathway by pharmacologically manipulating key proteins involved in the signaling cascade leading to pMF (BDNF/TrkB). We administered inhibitors that blocked the three canonical TrkB signaling pathways including MEK/ERK, PI3K/Akt, and PLC/PKC (PKCθ), followed by intrathecal BDNF administration to elicit pMF. C: present study demonstrates that PKCθ is the only pathway necessary for BDNF/TrkB induced pMF. Thus our working model of the Q pathway to pMF (A) requires revision; MEK/ERK must be signaling upstream from BDNF/TrkB signaling, whereas PKCθ is a downstream mediator (C).
Paper: Spinal BDNF-induced phrenic motor facilitation requires PKCθ activity. Ibis M. Agosto-Marlin, et al. J Neurophysiol. 2017 Nov 1;118(5):2755-2762. PMC5675902, Fig. 4
Pathway figure: Summary of studies and new suggested working model of the Q pathway to pMF
